MNXR157865: Dipeptide transport via ABC system gly-gln

Reaction: Gly-Gln (MNXM1093059) [side 1] + H(+) (MNXM1) [side 1] + ADP (MNXM40333) [side 1] + phosphate (MNXM9) [side 1] = Gly-Gln (MNXM1093059) [side 2] + ATP (MNXM3) [side 1] + H2O (WATER) [side 1]
Mass and charge balanced. Transport between compartments.

The same reaction in each source database:
- BiGG GLYGLNtr (Dipeptide transport via ABC system gly-gln): ADP C10H12N5O10P2 [cytosol] + H+ [cytosol] + Phosphate [cytosol] + Gly-Gln [cytosol] = ATP C10H12N5O13P3 [cytosol] + H2O H2O [cytosol] + Gly-Gln [extracellular]
